TGM3 (Homo sapiens): relations recorded in Comparative Toxicogenomics Database

TGM3 is affected by 2,3,7,8-tetrachlorodibenzodioxine [PMID 16985168, 21802500, 23152189, 27562557]; Arsenic [PMID 32525701]; Lactic Acid [PMID 30851411]; N(alpha)-methyl-L-tryptophan [PMID 31054353]; Resveratrol [PMID 16985168]; S-(1,2-dichlorovinyl)-L-cysteine [PMID 35811015]; aflatoxin B1 [PMID 27153756, 30157460]; benzo[a]pyrene [PMID 27901495]; cadmium atom [PMID 35301059]; calcitriol [PMID 21592394]; crocidolite asbestos [PMID 25351596]; lipopolysaccharide [PMID 35811015]; nickel atom [PMID 25583101]; propanal [PMID 26079696]; silicon dioxide [PMID 22300531]; testosterone [PMID 21592394].